iEC1368_DH5a: Tyrosine metabolism
Organism: Escherichia coli DH5[alpha]
3 reactions and 1 gene.
The model file names no subsystems; reactions are grouped by the subsystem or pathway that their identifiers have in BiGG, VMH, KEGG or MetaCyc, so a group may be only a fragment of its pathway.

- Adrenaline + H2O + O2 => 3,4-Dihydroxymandelaldehyde + Hydrogen peroxide + Methylamine in the cytosol. 4-[(1R)-1-Hydroxy-2-(methylamino)ethyl]-1,2-benzenediol:oxygen oxidoreductase(deaminating)(flavin-containing) (EC 1.4.3.4), encoded by TynA.
- H2O + L-Normetanephrine + O2 => 3-Methoxy-4-hydroxyphenylglycolaldehyde + Hydrogen peroxide + Ammonium in the cytosol. Monoamine oxidase (L-Normetanephrine) (EC 1.4.3.4), encoded by TynA.
- Dopamine + H2O + O2 => 3,4-Dihydroxyphenylacetaldehyde + Hydrogen peroxide + Ammonium in the cytosol. 4-(2-Aminoethyl)-1,2-benzenediol:oxygen oxidoreductase(deaminating)(flavin-containing) (EC 1.4.3.4, 1.4.9.2, 1.4.3.21, 1.4.99.4), encoded by TynA.